Reaction: 3-Hydroxyechinenone + NAD(+) + H2O = NADH + echinenone + O2
Not balanced or not checked.
Compounds:
- 3-Hydroxyechinenone (MNXM1091783; biggM:3hechin)
- NAD(+) (MNXM8; chebi:57540), C21H26N7O14P2, charge -1, SMILES NC(=O)C1=CC=C[N+]([C@@H]2O[C@H](COP(=O)([O-])OP(=O)([O-])OC[C@H]3O[C@@H](N4C=NC5=C4N=CN=C5N)[C@H](O)[C@@H]3O)[C@@H](O)[C@H]2O)=C1
- H2O (WATER; mnx:WATER), H2O, charge 0, SMILES [H]O[H]
- NADH (MNXM10; chebi:57945), C21H27N7O14P2, charge -2, SMILES NC(=O)C1=CN([C@@H]2O[C@H](COP(=O)([O-])OP(=O)([O-])OC[C@H]3O[C@@H](N4C=NC5=C4N=CN=C5N)[C@H](O)[C@@H]3O)[C@@H](O)[C@H]2O)C=CC1
- echinenone (MNXM3591; chebi:4746), C40H54O, charge 0, SMILES CC1=C(/C=C/C(C)=C/C=C/C(C)=C/C=C/C=C(C)/C=C/C=C(C)/C=C/C2=C(C)C(=O)CCC2(C)C)C(C)(C)CCC1
- O2 (MNXM735438; chebi:15379), O2, charge 0, SMILES O=O

The same reaction in each source database:
- BiGG: H2O H2O + Nicotinamide adenine dinucleotide + 3-Hydroxyechinenone = H+ + Nicotinamide adenine dinucleotide - reduced + O2 O2 + Echinenone

Names: B-carotene hydroxylase (3-hydroxy-echinone)

Source identifiers: BiGG ECHINH
MetaNetX MNXR156087
